Bone morphogenetic protein 2 (gene BMP2, UniProt P12643, HMDBP02308, locus 20p12); also called BMP-2, BMP-2A, Bone morphogenetic protein 2A

Organism: Homo sapiens
Type: enzyme
Location: Secreted
General function: Involved in growth factor activity
Specific function: Induces cartilage and bone formation
Domains: TGF_beta (PF00019), TGFb_propeptide (PF00688)

Associated metabolites:
Simvastatin; TGF-beta

Gene Ontology:
Component: extracellular region
Function: binding; protein binding; growth factor activity; receptor binding
Process: growth

References:
PMID 11780052, PMID 3201241, PMID 15020244, PMID 10074410